MNXR118275: glycerol-3-phosphate 2-O-acyltransferase

Reaction: hexadecanedioyl-CoA (MNXM1101299) + sn-glycerol 3-phosphate (MNXM66) = sn-2-C16:0-DCA-LPA (MNXM114729) + CoA (MNXM727276)
Mass and charge balanced.
Compounds:
- hexadecanedioyl-CoA (MNXM1101299; chebi:77085), C37H59N7O19P3S, charge -5, SMILES CC(C)(COP(=O)([O-])OP(=O)([O-])OC[C@H]1O[C@@H](N2C=NC3=C2N=CN=C3N)[C@H](O)[C@@H]1OP(=O)([O-])[O-])[C@@H](O)C(=O)NCCC(=O)NCCSC(=O)CCCCCCCCCCCCCCC(=O)[O-]
- sn-glycerol 3-phosphate (MNXM66; chebi:57597), C3H7O6P, charge -2, SMILES O=P([O-])([O-])OC[C@H](O)CO
- sn-2-C16:0-DCA-LPA (MNXM114729; metacycM:CPD-14777), C19H34O9P, charge -3, SMILES O=C([O-])CCCCCCCCCCCCCCC(=O)O[C@H](CO)COP(=O)([O-])[O-]
- CoA (MNXM727276; chebi:57287), C21H32N7O16P3S, charge -4, SMILES CC(C)(COP(=O)([O-])OP(=O)([O-])OC[C@H]1O[C@@H](N2C=NC3=C2N=CN=C3N)[C@H](O)[C@@H]1OP(=O)([O-])[O-])[C@@H](O)C(=O)NCCC(=O)NCCS
EC numbers: 2.3.1.198 (glycerol-3-phosphate 2-O-acyltransferase)

The same reaction in each source database:
- MetaCyc RXN-13735: hexadecanedioyl-CoA + sn-glycerol 3-phosphate = coenzyme A + sn-2-C16:0-DCA-LPA
- ModelSEED rxn47400: Glycerol-3-phosphate + 16-carboxy-hexadecanoyl-CoA = CoA + 1-lyso-2-C16:0-alpha,omega-dicaboxyl-phosphatidic acid
